An enzyme

[Reaction]
  ATP + 4-coumarate + CoA = AMP + diphosphate + 4-coumaroyl-CoA

[Reactions in KEGG]
  ATP + Caffeate + CoA <=> AMP + Diphosphate + Caffeoyl-CoA (R01943)
  ATP + Ferulate + CoA <=> AMP + Diphosphate + Feruloyl-CoA (R02194)
  ATP + Sinapate + CoA <=> AMP + Diphosphate + Sinapoyl-CoA (R02221)
  ATP + trans-Cinnamate + CoA <=> AMP + Diphosphate + Cinnamoyl-CoA (R02255)
  5-Hydroxyferulic acid + CoA + ATP <=> 5-Hydroxyferuloyl-CoA + AMP + Diphosphate (R06583)
  ATP + 4-Coumarate + CoA <=> AMP + Diphosphate + p-Coumaroyl-CoA (R01616)

[Substrates]
  ATP; 4-coumarate; CoA

[Products]
  AMP; diphosphate; 4-coumaroyl-CoA

[Pathways]
  Ubiquinone and other terpenoid-quinone biosynthesis (map00130)
  Phenylpropanoid biosynthesis (map00940)
  Metabolic pathways (map01100)
  Biosynthesis of secondary metabolites (map01110)

This enzyme is 4-coumarate---CoA ligase.
EC 6.2.1.12
Class: Ligases > Forming carbon-sulfur bonds > Acid-thiol ligases
Systematic name: 4-coumarate:CoA ligase (AMP-forming)
Also called: 4-coumaroyl-CoA synthetase; p-coumaroyl CoA ligase; p-coumaryl coenzyme A synthetase; p-coumaryl-CoA synthetase; p-coumaryl-CoA ligase; feruloyl CoA ligase; hydroxycinnamoyl CoA synthetase; 4-coumarate:coenzyme A ligase; caffeolyl coenzyme A synthetase; p-hydroxycinnamoyl coenzyme A synthetase; feruloyl coenzyme A synthetase; sinapoyl coenzyme A synthetase; 4-coumaryl-CoA synthetase; hydroxycinnamate:CoA ligase; p-coumaryl-CoA ligase; p-hydroxycinnamic acid:CoA ligase; 4CL

[Orthologs]
  4-coumarate--CoA ligase (K01904): Arabidopsis 4CL1, ACOS5, 4CL3, 4CL5, 4CL2, AT4G05160, AT4G19010, AT5G63380

[History]
  EC 6.2.1.12 created 1976

[References]
  Gross GG and Zenk MH. Isolation and properties of hydroxycinnamate: CoA ligase from lignifying tissue of Forsythia. Eur J Biochem 42:453-9 (1974) PMID:4364250
  Lindl T et al. Synthesis of p-coumaroyl coenzyme a with a partially purified p-coumarate:CoA ligase from cell suspension cultures of soybean (Glycine max). Biochim Biophys Acta 302:457-64 (1973) PMID:4699252
